cd2 (ZFIN:ZDB-GENE-190523-1)
Organism: Danio rerio
Type: Gene Ontology causal activity model

Other statements:
- cd2 (located in plasma membrane) [direct assay: PMID 29904386]